Reaction: 3-(3-chloro-4-methylphenyl)-1-methylurea (MNXM1120443) + formaldehyde (MNXM1364673) + 2 an oxidized ferredoxin [iron-sulfur] cluster (MNXM178) + H2O (WATER) = 2 a reduced ferredoxin [iron-sulfur] cluster (MNXM169) + 2 H(+) (MNXM1) + chlorotoluron (MNXM46494) + O2 (MNXM735438)
Mass and charge balanced.

The same reaction in each source database:
- MetaCyc: chlorotoluron + 2 a reduced ferredoxin [iron-sulfur] cluster + dioxygen + 2 H+ => N'-(3-chloro-4-methylphenyl)-N-methylurea + formaldehyde + 2 an oxidized ferredoxin [iron-sulfur] cluster + H2O

Names: N,N-dimethyl phenylurea N-demethylase
EC numbers: 1.14.15.38 (N,N-dimethyl phenylurea N-demethylase)
Source identifiers: MetaCyc RXN-21359
MetaNetX MNXR193068
